YhjM regulon
Bacillus subtilis 168, DBTBS 4.1

positive regulator for an amino-sugar antibiotic neotrehalosadiamine (3,3'-diamino-3,3'-dideoxy-alpha,beta-trehalose; NTD) byosynthesis operon

Positions: relative to the transcription start

Activated targets (4):
Operon ntdABC-glcP
  - ntdA, biosynthesis of neotrehalosadiamine (3,3'-diamino-3,3'-dideoxy-alpha,beta-trehalose);3-oxo-glucose-6-phosphate:glutamate aminotransferase; kanosamine aminotransferase (recent HGT island): Inaoka T, et al. (2004): RG
  - ntdB, biosynthesis of neotrehalosadiamine (3,3'-diamino-3,3'-dideoxy-alpha,beta-trehalose);kanosamine-6-phosphate phosphatase (recent HGT island)
  - ntdC, biosynthesis of neotrehalosadiamine (3,3'-diamino-3,3'-dideoxy-alpha,beta-trehalose), glucose-6-P 3-dehydrogenase; kanosamine biosynthesis (recent HGT island)
  - glcP, glucose/mannose:H+ symporter (recent HGT island)
